DNPEP (aspartyl aminopeptidase)
Signalling relations curated in SPIKE. Organism: Homo sapiens.

- Interacts with: RBL1 (Y2H) [PMID 17145710, 17353931]; KRT36 (Y2H) [PMID 17145710, 17353931]; UNC13A (IP) [PMID 17353931]; KRT31 (Y2H) [PMID 17145710, 17353931]; KIF4A (Y2H) [PMID 17145710, 17353931]; KRT82 (Y2H) [PMID 17145710, 17353931]; KRT33B (IP) [PMID 17353931]; KRT33A (Y2H) [PMID 17145710]; MDFI (IP) [PMID 16713569]; SAT1 (IP) [PMID 16189514]; CST7 (IP) [PMID 17353931]; NELFCD (IP) [PMID 17353931]; ADAMTSL4 (IP) [PMID 16189514]; AGT (IP) [PMID 16189514]; PADI4 (Y2H) [PMID 17145710, 17353931]; DBNL (Y2H) [PMID 17145710, 17353931]; TBC1D4 (IP) [PMID 17353931]